Ortholog: putative tryptophan/tyrosine transport system permease protein
KEGG ortholog K05832

Functional classification
  KEGG Orthology (KO) > Brite Hierarchies > Protein families: signaling and cellular processes > Transporters
  Transporters > ABC transporters, prokaryotic type > Phosphate and amino acid transporters > Putative tryptophan/tyrosine transporter

Genes in model organisms
  Pseudomonas aeruginosa PAO1: PA3837

Cross-references
  COG: COG4120
  TC: 3.A.1.34

References
  Vitreschak AG et al. Comparative genomic analysis of T-box regulatory systems in bacteria. RNA 14:717-35 (2008) doi:10.1261/rna.819308
  Steglich M et al. Convergent Loss of ABC Transporter Genes From Clostridioides difficile Genomes Is Associated With Impaired Tyrosine Uptake and p-Cresol Production. Front Microbiol 9:901 (2018) doi:10.3389/fmicb.2018.00901
